Hexamethonium
Canis lupus familiaris, Comparative Toxicogenomics Database, MeSH D018738

Effects on cell and tissue processes:
- Hexamethonium inhibits the reaction [midaglizole results in increased cardiac muscle contraction], in Myocardium (PMID 1675573)
- Hexamethonium inhibits the reaction [Yohimbine results in increased cardiac muscle contraction], in Myocardium (PMID 1675573)
- Hexamethonium results in decreased chemical synaptic transmission, in Ganglia (PMID 2858584)
- Hexamethonium inhibits the reaction [ASL 7022 results in decreased regulation of blood pressure], in Cardiovascular System (PMID 2857783)
- Hexamethonium results in decreased regulation of blood pressure, in Cardiovascular System (PMID 2887673, 7653627)
- Hexamethonium results in decreased regulation of heart rate, in Heart (PMID 7653627)
- Hexamethonium inhibits the reaction [Cocaine results in increased vasoconstriction], in Cardiovascular System (PMID 8417069)
- [Propranolol co-treated with ASL 7022 co-treated with Hexamethonium] results in increased vasoconstriction, in Hindlimb (PMID 2857783)
- Hexamethonium inhibits the reaction [midaglizole results in increased vasodilation], in Femoral Artery (PMID 1675573)
- Hexamethonium inhibits the reaction [N,N-di-n-propyldopamine results in increased vasodilation], in Femur, Blood Vessels (PMID 702336)
- Hexamethonium inhibits the reaction [Yohimbine results in increased vasodilation], in Femoral Artery (PMID 1675573)
